Regulon: EutR regulon
Organism: Loktanella vestfoldensis SKA53
Source: RegPrecise 3
Regulator type: Transcription factor
Size: 8 genes in 2 operons
Method: comparative genomics reconstruction; positions are relative to the first gene's start codon
Biological process: Ethanolamine utilization
Effector: Ethanolamine
Regulator family: RpiR
Regulator locus tag: SKA53_10334
Regulog: EutR - Rhodobacterales

Regulated operons:
Operon eutA-eutQ-eutM-eutP-eutB-eutX-eutY
  Site: GTTGAAACGTTTGTTTCAAA at -101 (score 5)
  eutA (SKA53_10329): COG3931: Predicted N-formylglutamate amidohydrolase
  eutQ (SKA53_10324): TRAP-type ethanolamine transport system, small permease component
  eutM (SKA53_10319): TRAP-type ethanolamine transport system, large permease component
  eutP (SKA53_10314): TRAP-type ethanolamine transport system, periplasmic component
  eutB (SKA53_10309): glutamine synthetase family protein
  eutX (SKA53_10304): Aldehyde dehydrogenase (EC 1.2.1.3)
  eutY (SKA53_10299): Alcohol dehydrogenase (EC 1.1.1.1)
Operon eutR
  Site: TTTGAAACAAACGTTTCAAC at -46 (score 5)
  eutR (SKA53_10334): Transcriptional regulator of ethanolamine utilization, RpiR family
